Pathway figure: Thiamine biosynthetic pathway, showing protein abundance changes for the P
Paper: Proteomics of Porphyromonas gingivalis within a model oral microbial community. Masae Kuboniwa, et al. BMC Microbiol. 2009;9:98-98. PMC2689231, F4
Candidate Homo sapiens genes, from OCR of the figure and alias matching: ACAT1, MFAP1

Caption: Thiamine biosynthetic pathway, showing protein abundance changes for the P. gingivalis-F. nucleatum-S. gordonii/P. gingivalis comparison. Proteins catalyzing each step in the pathway are shown by their P. gingivalis ATCC 33277 gene designation (PGN number) and protein name, where applicable. Green downward arrows indicate decreased abundance in the three species community. Yellow squares indicate no statistically significant abundance change. Empty squares indicate that the protein was not detected in the proteomic analysis. Thiamine diphosphate is shown in bold.
